LIG1: pathway-derived functional interactions
Reactome functional interaction network. Organism: Homo sapiens.

- LIG1 acts on [activation] PPIA.
- LIG1 acts on [catalysis, same complex, shared input] PCNA, POLD1, POLD2, POLD3, POLD4, RFC1, RFC2, RFC3, RFC4, RFC5, RPA1, RPA2, RPA3.
- LIG1 acts on [catalysis] ACD, AQR, CCNH, CDK7, CUL4A, CUL4B, DDB1, ERCC2, ERCC3, ERCC6, ERCC8, GTF2H1, GTF2H2, GTF2H3, GTF2H4, GTF2H5, ISY1, MNAT1, POLK, POLR2A, POLR2B, POLR2C, POLR2D, POLR2E, POLR2F, POLR2G, POLR2H, POLR2I, POLR2J, POLR2K, POLR2L, POT1, PPIE, PRPF19, RBX1, RPS27A, TCEA1, TERF1, TERF2, TERF2IP, TINF2, UBA52, UBB, UBC, USP7, UVSSA, XAB2, ZNF830.
- LIG1 is acted on by [expression control] TP53.
- LIG1 is functionally linked, without direction, to [same complex, shared input] APEX1, POLB.
- LIG1 is functionally linked, without direction, to [same reaction] FEN1.